SBML model, repository sybila/biodivine-lib-param-bn: hmox1_pathway (part 2 of 2)

Organism: Homo sapiens

- dsDNA:AIM2 oligomer:ASC:Procaspase-1_complex: level 1 if csa87 = 1 and sa376 = 1; otherwise 0
   inputs: dsDNA:AIM2 oligomer:ASC_complex (activates), proCaspase-1 (activates)
   https://identifiers.org/reactome:R-HSA-844618.1
- Ferritin_complex: level 1 if sa144 = 1 or sa145 = 1; otherwise 0
   inputs: FTH1_rna (activates), FTL_rna (activates)
- ALB/BIL_complex: level 1 if sa32 = 1 and sa39 = 1; otherwise 0
   inputs: Bilirubin_simple_molecule (activates), ABCC1 (activates)
   https://identifiers.org/reactome:R-HSA-9661432.1 https://identifiers.org/reactome:R-HSA-9661405.1
- Caspase-1 Tetramer_complex: level 1 if csa94 = 1; otherwise 0
   inputs: CASP1(120-197):CASP1(317-404)_complex (activates)
   https://identifiers.org/reactome:R-HSA-448702.2
- CASP1(120-197):CASP1(317-404)_complex: level 1 if csa78 = 1 and sa381 = 1 or csa78 = 1 and sa381 = 1; otherwise 0
   inputs: NLRP3 elicitors:NLRP3 oligomer:ASC:Procaspase1_complex (activates), CTSG (activates)
   https://identifiers.org/reactome:R-HSA-448673.1 https://identifiers.org/reactome:R-HSA-448678.3 https://identifiers.org/reactome:R-HSA-448678.3
- Heme_simple_molecule_Cytosol: level 1 if sa23 = 1 and sa30 = 1; otherwise 0
   inputs: Heme_simple_molecule_Mitochondrial Matrix (activates), FLVCR1-2 (activates)
   https://identifiers.org/reactome:R-HSA-9661408.1
- Biliverdin_simple_molecule: level 1 if sa21 = 1 and sa24 = 1 and sa25 = 1 and sa168 = 1; otherwise 0
   inputs: Heme_simple_molecule_Cytosol (activates), O2_simple_molecule_Cytosol (sa24) (activates), NADPH_simple_molecule_Cytosol (sa25) (activates), HMOX1_Cytosol (sa168) (activates)
   https://identifiers.org/reactome:R-HSA-189398.2
- Heme_simple_molecule_Mitochondrial Matrix: level 1 if sa54 = 1 and sa55 = 1 and sa53 = 1 and sa56 = 0; otherwise 0
   inputs: PRIN9_simple_molecule_Mitochondrial Matrix (activates), Fe2+_ion_Mitochondrial Matrix (activates), FECH (activates), Pb2+_ion (inhibits)
   https://identifiers.org/reactome:R-HSA-189465.2
- H2O_simple_molecule_Cytosol (sa26): level 1 if sa21 = 1 and sa24 = 1 and sa25 = 1 and sa168 = 1; otherwise 0
   inputs: Heme_simple_molecule_Cytosol (activates), O2_simple_molecule_Cytosol (sa24) (activates), NADPH_simple_molecule_Cytosol (sa25) (activates), HMOX1_Cytosol (sa168) (activates)
   https://identifiers.org/reactome:R-HSA-189398.2
- NADP+_simple_molecule_Cytosol (sa27): level 1 if sa21 = 1 and sa24 = 1 and sa25 = 1 and sa168 = 1; otherwise 0
   inputs: Heme_simple_molecule_Cytosol (activates), O2_simple_molecule_Cytosol (sa24) (activates), NADPH_simple_molecule_Cytosol (sa25) (activates), HMOX1_Cytosol (sa168) (activates)
   https://identifiers.org/reactome:R-HSA-189398.2
- Fe2+_ion_Cytosol (sa28): level 1 if sa21 = 1 and sa24 = 1 and sa25 = 1 and sa168 = 1 or sa162 = 1 and sa164 = 1 or sa240 = 1; otherwise 0
   inputs: Heme_simple_molecule_Cytosol (activates), O2_simple_molecule_Cytosol (sa24) (activates), NADPH_simple_molecule_Cytosol (sa25) (activates), HMOX1_Cytosol (sa168) (activates), Fe2+_ion_default_compartment (sa162) (activates), SLC11A2 (activates), Fe2+_ion_Cytosol (sa240) (activates)
   https://identifiers.org/reactome:R-HSA-189398.2 https://identifiers.org/reactome:R-HSA-435349.1
- HMOX1_Cytosol (sa29): level 1 if sa50 = 1; otherwise 0
   inputs: HMOX1_rna (activates)
- CO_simple_molecule: level 1 if sa21 = 1 and sa24 = 1 and sa25 = 1 and sa168 = 1; otherwise 0
   inputs: Heme_simple_molecule_Cytosol (activates), O2_simple_molecule_Cytosol (sa24) (activates), NADPH_simple_molecule_Cytosol (sa25) (activates), HMOX1_Cytosol (sa168) (activates)
   https://identifiers.org/reactome:R-HSA-189398.2
- Bilirubin_simple_molecule: level 1 if (sa36 = 1 or csa21 = 1) and sa22 = 1 and sa33 = 1; otherwise 0
   inputs: Biliverdin_simple_molecule (activates), NADPH_simple_molecule_Cytosol (sa33) (activates), BLVRB (activates), BLVRA:Zn2+_complex (activates)
   https://identifiers.org/reactome:R-HSA-189384.4
- NADP+_simple_molecule_Cytosol (sa34): level 1 if (sa36 = 1 or csa21 = 1) and sa22 = 1 and sa33 = 1; otherwise 0
   inputs: Biliverdin_simple_molecule (activates), NADPH_simple_molecule_Cytosol (sa33) (activates), BLVRB (activates), BLVRA:Zn2+_complex (activates)
   https://identifiers.org/reactome:R-HSA-189384.4
- BLVRB: level 1 if sa151 = 1; otherwise 0
   inputs: BLVRB_rna (activates)
- ABCC1: level 1 if sa171 = 1; otherwise 0
   inputs: Orf9c (activates)
- NRF2_phosphorylated_Nucleus: level 1 if sa3 = 1; otherwise 0
   inputs: NRF2_phosphorylated_Cytosol (activates)
   PMID 12198130
- BACH1: level 1 if sa48 = 0; otherwise 0
   inputs: miRNA-155_rna (inhibits)
   PMID 28082120, PMID 21982894
- HMOX1_rna: level 1 if csa2 = 1 and csa4 = 0; otherwise 0
   inputs: Nrf2/Maf_complex (activates), BACH1/Maf_complex (inhibits)
   PMID 10473555, PMID 31827672, PMID 30692038, PMID 29717933
- FECH: level 1 if sa147 = 1; otherwise 0
   inputs: FECH_rna (activates)
- PRIN9_simple_molecule_Mitochondrial Matrix: level 1 if sa117 = 1; otherwise 0
   inputs: PRIN9_simple_molecule_Mitochondrion (activates)
   https://identifiers.org/reactome:R-HSA-189457.2
- H+_ion_Mitochondrial Matrix (sa57): level 1 if sa54 = 1 and sa55 = 1 and sa53 = 1 and sa56 = 0; otherwise 0
   inputs: PRIN9_simple_molecule_Mitochondrial Matrix (activates), Fe2+_ion_Mitochondrial Matrix (activates), FECH (activates), Pb2+_ion (inhibits)
   https://identifiers.org/reactome:R-HSA-189465.2
- dALA_simple_molecule_Mitochondrial Matrix: level 1 if sa65 = 1 and sa68 = 1 and sa67 = 1 and csa5 = 1 and sa23 = 0 and sa20 = 0; otherwise 0
   inputs: SUCC-CoA_simple_molecule (activates), Gly_simple_molecule (activates), H+_ion_Mitochondrial Matrix (sa67) (activates), ALAS1:ALAS2_complex (activates), Heme_simple_molecule_Mitochondrial Matrix (inhibits), Panhematin_drug (inhibits)
   PMID 25446301
   https://identifiers.org/reactome:R-HSA-189442.3
- CO2_simple_molecule_Mitochondrial Matrix: level 1 if sa65 = 1 and sa68 = 1 and sa67 = 1 and csa5 = 1 and sa23 = 0 and sa20 = 0; otherwise 0
   inputs: SUCC-CoA_simple_molecule (activates), Gly_simple_molecule (activates), H+_ion_Mitochondrial Matrix (sa67) (activates), ALAS1:ALAS2_complex (activates), Heme_simple_molecule_Mitochondrial Matrix (inhibits), Panhematin_drug (inhibits)
   PMID 25446301
   https://identifiers.org/reactome:R-HSA-189442.3
- CoA-SH_simple_molecule: level 1 if sa65 = 1 and sa68 = 1 and sa67 = 1 and csa5 = 1 and sa23 = 0 and sa20 = 0; otherwise 0
   inputs: SUCC-CoA_simple_molecule (activates), Gly_simple_molecule (activates), H+_ion_Mitochondrial Matrix (sa67) (activates), ALAS1:ALAS2_complex (activates), Heme_simple_molecule_Mitochondrial Matrix (inhibits), Panhematin_drug (inhibits)
   PMID 25446301
   https://identifiers.org/reactome:R-HSA-189442.3
- dALA_simple_molecule_Cytosol: level 1 if sa69 = 1; otherwise 0
   inputs: dALA_simple_molecule_Mitochondrial Matrix (activates)
   https://identifiers.org/reactome:R-HSA-189456.2
- PBG_simple_molecule: level 1 if sa72 = 1 and csa14 = 1; otherwise 0
   inputs: dALA_simple_molecule_Cytosol (activates), ALAD:Zn2+_complex (activates)
   https://identifiers.org/reactome:R-HSA-189439.2
- H2O_simple_molecule_Cytosol (sa103): level 1 if sa72 = 1 and csa14 = 1; otherwise 0
   inputs: dALA_simple_molecule_Cytosol (activates), ALAD:Zn2+_complex (activates)
   https://identifiers.org/reactome:R-HSA-189439.2
- H+_ion_Cytosol (sa104): level 1 if sa72 = 1 and csa14 = 1; otherwise 0
   inputs: dALA_simple_molecule_Cytosol (activates), ALAD:Zn2+_complex (activates)
   https://identifiers.org/reactome:R-HSA-189439.2
- HMBL_simple_molecule: level 1 if sa101 = 1 and sa106 = 1 and csa15 = 1; otherwise 0
   inputs: PBG_simple_molecule (activates), H2O_simple_molecule_Cytosol (sa106) (activates), HMBS:DIPY_complex (activates)
   https://identifiers.org/reactome:R-HSA-189406.2
- NH4+_ion: level 1 if sa101 = 1 and sa106 = 1 and csa15 = 1; otherwise 0
   inputs: PBG_simple_molecule (activates), H2O_simple_molecule_Cytosol (sa106) (activates), HMBS:DIPY_complex (activates)
   https://identifiers.org/reactome:R-HSA-189406.2
- URO3_simple_molecule: level 1 if sa105 = 1 and sa112 = 1; otherwise 0
   inputs: HMBL_simple_molecule (activates), UROS (activates)
   https://identifiers.org/reactome:R-HSA-189488.1
- COPRO3_simple_molecule_Cytosol: level 1 if sa111 = 1 and sa114 = 1; otherwise 0
   inputs: URO3_simple_molecule (activates), UROD (activates)
   https://identifiers.org/reactome:R-HSA-189425.1
- COPRO3_simple_molecule_Mitochondrion: level 1 if sa113 = 1; otherwise 0
   inputs: COPRO3_simple_molecule_Cytosol (activates)
   https://identifiers.org/reactome:R-HSA-189467.2
- PPGEN9_simple_molecule: level 1 if sa115 = 1 and sa121 = 1 and sa118 = 1; otherwise 0
   inputs: COPRO3_simple_molecule_Mitochondrion (activates), O2_simple_molecule_Mitochondrion (sa121) (activates), CPOX (activates)
   https://identifiers.org/reactome:R-HSA-189421.1
- PRIN9_simple_molecule_Mitochondrion: level 1 if sa116 = 1 and sa124 = 1 and csa17 = 1; otherwise 0
   inputs: PPGEN9_simple_molecule (activates), O2_simple_molecule_Mitochondrion (sa124) (activates), PPO:FAD_complex (activates)
   https://identifiers.org/reactome:R-HSA-189423.1
- CO2_simple_molecule_Mitochondrion: level 1 if sa115 = 1 and sa121 = 1 and sa118 = 1; otherwise 0
   inputs: COPRO3_simple_molecule_Mitochondrion (activates), O2_simple_molecule_Mitochondrion (sa121) (activates), CPOX (activates)
   https://identifiers.org/reactome:R-HSA-189421.1
- H2O2_simple_molecule_Mitochondrion (sa123): level 1 if sa115 = 1 and sa121 = 1 and sa118 = 1; otherwise 0
   inputs: COPRO3_simple_molecule_Mitochondrion (activates), O2_simple_molecule_Mitochondrion (sa121) (activates), CPOX (activates)
   https://identifiers.org/reactome:R-HSA-189421.1
- H2O2_simple_molecule_Mitochondrion (sa125): level 1 if sa116 = 1 and sa124 = 1 and csa17 = 1; otherwise 0
   inputs: PPGEN9_simple_molecule (activates), O2_simple_molecule_Mitochondrion (sa124) (activates), PPO:FAD_complex (activates)
   https://identifiers.org/reactome:R-HSA-189423.1
- Ferroptosis_phenotype: level 1 if sa130 = 1; otherwise 0
   inputs: Lipid Peroxide_simple_molecule (activates)
   PMID 26794443, PMID 30692038
- Lipid Peroxide_simple_molecule: level 1 if sa128 = 1 and sa165 = 1; otherwise 0
   inputs: Poly-unsaturated fatty acid_simple_molecule (activates), Reactive Oxygen Species_simple_molecule_Cytosol (sa165) (activates)
   PMID 26794443, PMID 30692038
- Fe2+_ion_default_compartment (sa135): level 1 if sa28 = 1 and csa12 = 1 or sa28 = 1 and csa22 = 1; otherwise 0
   inputs: Fe2+_ion_Cytosol (sa28) (activates), SLC40A1:CP:Cu2+_complex (activates), SLC40A1:HEPH:Cu2+_complex (activates)
   https://identifiers.org/reactome:R-HSA-904830.1 https://identifiers.org/reactome:R-HSA-442368.2
- Fe3+_ion_default_compartment: level 1 if sa135 = 1 and sa156 = 1 and sa157 = 1 and csa12 = 1 or sa135 = 1 and sa212 = 1 and sa213 = 1 and csa22 = 1; otherwise 0
   inputs: Fe2+_ion_default_compartment (sa135) (activates), O2_simple_molecule_default_compartment (sa156) (activates), H+_ion_default_compartment (sa157) (activates), SLC40A1:CP:Cu2+_complex (activates), H+_ion_default_compartment (sa212) (activates), O2_simple_molecule_default_compartment (sa213) (activates), SLC40A1:HEPH:Cu2+_complex (activates)
   https://identifiers.org/reactome:R-HSA-917891.2 https://identifiers.org/reactome:R-HSA-917933.2
- SLC40A1_rna: level 1 if sa43 = 1; otherwise 0
   inputs: NRF2_phosphorylated_Nucleus (activates)
   PMID 30692038
   PMID: 21303654 PMID: 30692038
- FTH1_rna: level 1 if sa43 = 1; otherwise 0
   inputs: NRF2_phosphorylated_Nucleus (activates)
   PMID 30692038
- FTL_rna: level 1 if sa43 = 1; otherwise 0
   inputs: NRF2_phosphorylated_Nucleus (activates)
   PMID 30692038
- FECH_rna: level 1 if sa43 = 1; otherwise 0
   inputs: NRF2_phosphorylated_Nucleus (activates)
   PMID 30692038, PMID 23766848
- BLVRA_rna: level 1 if sa43 = 1; otherwise 0
   inputs: NRF2_phosphorylated_Nucleus (activates)
   PMID 30692038
- BLVRB_rna: level 1 if sa43 = 1; otherwise 0
   inputs: NRF2_phosphorylated_Nucleus (activates)
   PMID 30692038
- Fe(3+)O(OH)_simple_molecule: level 1 if sa28 = 1 and sa136 = 1 and sa137 = 1 and csa11 = 1; otherwise 0
   inputs: Fe2+_ion_Cytosol (sa28) (activates), O2_simple_molecule_Cytosol (sa136) (activates), H+_ion_Cytosol (sa137) (activates), Ferritin_complex (activates)
   https://identifiers.org/reactome:R-HSA-1562626.1
- H2O_simple_molecule_default_compartment (sa158): level 1 if sa135 = 1 and sa156 = 1 and sa157 = 1 and csa12 = 1; otherwise 0
   inputs: Fe2+_ion_default_compartment (sa135) (activates), O2_simple_molecule_default_compartment (sa156) (activates), H+_ion_default_compartment (sa157) (activates), SLC40A1:CP:Cu2+_complex (activates)
   https://identifiers.org/reactome:R-HSA-917891.2
- Fe2+_ion_default_compartment (sa162): level 1 if sa138 = 1 and sa195 = 1 and csa13 = 1; otherwise 0
   inputs: Fe3+_ion_default_compartment (activates), e-_ion_default_compartment (activates), CYBRD1:Heme_complex (activates)
   https://identifiers.org/reactome:R-HSA-917805.3
- Reactive Oxygen Species_simple_molecule_Cytosol (sa165): level 1 if sa28 = 1; otherwise 0
   inputs: Fe2+_ion_Cytosol (sa28) (activates)
   PMID 26794443, PMID 30692038
- Lipid alcohol_simple_molecule: level 1 if sa130 = 1 and sa167 = 1; otherwise 0
   inputs: Lipid Peroxide_simple_molecule (activates), GPX4 (activates)
   PMID 26794443, PMID 30692038
- HMOX1_Cytosol (sa168): level 1 if sa29 = 1 and sa169 = 1; otherwise 0
   inputs: HMOX1_Cytosol (sa29) (activates), SARS-CoV-2 Orf3a (activates)
   Could not find this site in identifiers.org. This interaction is described in the Gordon et.al. preprint. https://www.biorxiv.org/content/10.1101/2020.03.22.002386v3
- NRF2_phosphorylated_Cytosol: level 1 if sa6 = 1 and sa190 = 1; otherwise 0
   inputs: NRF2_empty (activates), PKC (activates)
   PMID 31692987, PMID 12198130
- Heme_simple_molecule_default_compartment: level 1 if sa21 = 1 and sa196 = 1 or sa21 = 1 and sa206 = 1 and sa203 = 1 and sa198 = 1; otherwise 0
   inputs: Heme_simple_molecule_Cytosol (activates), FLVCR1-1 (activates), H2O_simple_molecule_Cytosol (sa206) (activates), ATP_simple_molecule (activates), ABCG2 (activates)
   https://identifiers.org/reactome:R-HSA-917892.2 https://identifiers.org/reactome:R-HSA-917979.2
- ADP_simple_molecule: level 1 if sa21 = 1 and sa206 = 1 and sa203 = 1 and sa198 = 1; otherwise 0
   inputs: Heme_simple_molecule_Cytosol (activates), H2O_simple_molecule_Cytosol (sa206) (activates), ATP_simple_molecule (activates), ABCG2 (activates)
   https://identifiers.org/reactome:R-HSA-917979.2
- Pi_simple_molecule: level 1 if sa21 = 1 and sa206 = 1 and sa203 = 1 and sa198 = 1; otherwise 0
   inputs: Heme_simple_molecule_Cytosol (activates), H2O_simple_molecule_Cytosol (sa206) (activates), ATP_simple_molecule (activates), ABCG2 (activates)
   https://identifiers.org/reactome:R-HSA-917979.2
- H2O_simple_molecule_default_compartment (sa211): level 1 if sa135 = 1 and sa212 = 1 and sa213 = 1 and csa22 = 1; otherwise 0
   inputs: Fe2+_ion_default_compartment (sa135) (activates), H+_ion_default_compartment (sa212) (activates), O2_simple_molecule_default_compartment (sa213) (activates), SLC40A1:HEPH:Cu2+_complex (activates)
   https://identifiers.org/reactome:R-HSA-917933.2
- Transferrin: level 1 if csa31 = 1; otherwise 0
   inputs: TFRC:TF_complex_Cytosol (activates)
   https://identifiers.org/reactome:R-HSA-917839.1
- Fe3+_ion_Endosome Lumen: level 1 if csa29 = 1; otherwise 0
   inputs: TFRC:holoTF_complex_Endosome Lumen (activates)
   https://identifiers.org/reactome:R-HSA-917835.1
- Fe2+_ion_Endosome Lumen: level 1 if sa229 = 1 and sa242 = 1 and sa243 = 1; otherwise 0
   inputs: Fe3+_ion_Endosome Lumen (activates), e-_ion_Endosome Lumen (activates), STEAP3 (activates)
   https://identifiers.org/reactome:R-HSA-917811.1
- Fe2+_ion_Cytosol (sa240): level 1 if sa238 = 1 and sa241 = 1; otherwise 0
   inputs: Fe2+_ion_Endosome Lumen (activates), MCOLN1 (activates)
   https://identifiers.org/reactome:R-HSA-917936.1
- NRF2_ubiquitinated: level 1 if csa10 = 1; otherwise 0
   inputs: Ubiquitin Ligase Complex_complex_Cytosol (csa10) (activates)
- NLRP3: level 1 if sa367 = 1; otherwise 0
   inputs: NLRP3_rna (activates)
   https://identifiers.org/reactome:R-HSA-9603905.2
- TXNIP: level 1 if csa68 = 1; otherwise 0
   inputs: Oxidized thioredoxin:TXNIP_complex (activates)
   https://identifiers.org/reactome:R-HSA-1250253.2
- 2xHC-TXN: level 1 if csa68 = 1 or sa364 = 1 and sa493 = 1; otherwise 0
   inputs: Oxidized thioredoxin:TXNIP_complex (activates), TXN (activates), Reactive Oxygen Species_simple_molecule_Cytosol (sa493) (activates)
   https://identifiers.org/reactome:R-HSA-1250253.2 https://identifiers.org/reactome:R-HSA-1250280.1
- NLRP3_rna: level 1 if csa101 = 1; otherwise 0
   inputs: Nf-KB Complex_complex (activates)
   https://identifiers.org/reactome:R-HSA-9603905.2
- CASP1(1-119): level 1 if csa78 = 1 and sa381 = 1; otherwise 0
   inputs: NLRP3 elicitors:NLRP3 oligomer:ASC:Procaspase1_complex (activates), CTSG (activates)
   https://identifiers.org/reactome:R-HSA-448678.3
- CASP1(298-316): level 1 if csa78 = 1 and sa381 = 1; otherwise 0
   inputs: NLRP3 elicitors:NLRP3 oligomer:ASC:Procaspase1_complex (activates), CTSG (activates)
   https://identifiers.org/reactome:R-HSA-448678.3
- proIL-1B(1-116): level 1 if sa462 = 1 and csa93 = 1; otherwise 0
   inputs: proIL-1B (activates), Caspase-1 Tetramer_complex (activates)
   https://identifiers.org/reactome:R-HSA-448703.4
- proIL-18(1-36): level 1 if sa463 = 1 and csa93 = 1; otherwise 0
   inputs: proIL-18 (activates), Caspase-1 Tetramer_complex (activates)
   https://identifiers.org/reactome:R-HSA-448703.4
- IL-1B_Cytosol: level 1 if sa462 = 1 and csa93 = 1; otherwise 0
   inputs: proIL-1B (activates), Caspase-1 Tetramer_complex (activates)
   https://identifiers.org/reactome:R-HSA-448703.4
- IL-18_Cytosol: level 1 if sa463 = 1 and csa93 = 1; otherwise 0
   inputs: proIL-18 (activates), Caspase-1 Tetramer_complex (activates)
   https://identifiers.org/reactome:R-HSA-448703.4
- IL-1B_default_compartment: level 1 if sa464 = 1; otherwise 0
   inputs: IL-1B_Cytosol (activates)
   https://identifiers.org/reactome:R-HSA-449058.1
- IL-18_default_compartment: level 1 if sa465 = 1; otherwise 0
   inputs: IL-18_Cytosol (activates)
   https://identifiers.org/reactome:R-HSA-449058.1
- Reactive Oxygen Species_simple_molecule_Cytosol (sa524): level 1 if sa31 = 0; otherwise 0
   inputs: CO_simple_molecule (inhibits)
   PMID 28356568, PMID 25770182